ML141-induced hepatocyte differentiation
Inhibition of the RhoGTPase Cdc42 by ML141 enhances hepatocyte differentiation from human adipose-derived mesenchymal stem cells via the Wnt5a/PI3K/miR-122 pathway: impact of the age of the donor. Diana Chaker, et al. Stem Cell Res Ther. 2018;9:167. PMC6009972, Fig. 11

Model for the regulation of ML141-induced hepatocyte differentiation. In hADSCs, ML141 induced the hepatocyte differentiation by a mechanism involving the Wnt5a/PI3K/miR-122 signaling pathway, and regulated positively the hepatic specific genes and function, importantly the exosome release. ALB albumin, HNF hepatocyte nuclear factor, NSC NSC5476, PI3K phosphatidylinositol-3 kinase, WRT Wortmannin

Automatic matches of the figure's words to Homo sapiens gene names (unchecked): CDC42, ALB, CDH1, WNT3A, WNT5A, CTNNB1
